c2cd4a (ZFIN:ZDB-GENE-030131-5712)
GO-CAM causal activity model. Organism: Danio rerio.

Annotated activities:
- c2cd4a acts causally upstream of or within type B pancreatic cell development [PMID 26963759]
- c2cd4a acts causally upstream of or within pancreas regeneration [PMID 26963759]
- c2cd4a acts causally upstream of or within endocrine pancreas development [PMID 26963759]